The Parkinson's disease TMEM230 (TMEM230) Family (TC 9.B.232)

Transporter Classification Database family. Class 9: Incompletely Characterized Transport Systems; subclass 9.B: Putative transport proteins.

The Parkinson's disease TMEM230 (TMEM230) Family

Parkinson's disease is the second most common neurodegenerative disorder which is generally sporadic with unknown etiology. However, genetic studies of rare familial forms have led to the identification of mutations in several genes that are linked to Parkinson's disease or parkinsonian disorders. Deng et al. 2016 reported a locus for an autosomal dominant Parkinson's disease gene encoding TMEM230 that is a 2 TMS protein in secretory/recycling vesicles, including synaptic vesicles of neurons. Disease-linked TMEM230 mutants impair synaptic vesicle trafficking. Maintaining TMEM230 protein levels is critical for neuron survival and axon transport, suggesting that mutant-TMEM230-induced mitochondrial transport impairment could be the early event leading to neurite injury and neurodegeneration in PD development (Wang et al. 2021).